EC 2.7.1.39: homoserine kinase (BRENDA) (part 1 of 2)
Reaction: ATP + L-homoserine = ADP + O-phospho-L-homoserine
Class: Transferases > Transferring phosphorus-containing groups > Phosphotransferases with an alcohol group as acceptor
Synonyms: CglThrB, CThrB, DMR1, homoserine kinase, homoserine kinase (phosphorylating), HSK, kinase (phosphorylating), homoserine, kinase, homoserine (phosphorylating), Thr1, Thr1p, ThrB
BRENDA pathways: threonine metabolism
KEGG pathways: Biosynthesis of secondary metabolites; Glycine, serine and threonine metabolism; Microbial metabolism in diverse environments
MetaCyc pathways: L-methionine biosynthesis II; L-threonine biosynthesis

Aarnes, H. Homoserine kinase from barley seedlings (1976), Plant Sci. Lett., 7, 187-194.
Organisms: Hordeum vulgare
Substrates and products: ATP + L-homoserine -> ADP + O-phospho-L-homoserine
Metals and ions: Co2+ (divalent cation required, efficiency of activation in descending order: Mg2+, Mn2+, Zn2+, Co2+); K+ (monovalent cation required, K+ or NH4+); Mg2+ (divalent cation required, efficiency of activation in descending order: Mg2+, Mn2+, Zn2+, Co2+); Mn2+ (divalent cation required, efficiency of activation in descending order: Mg2+, Mn2+, Zn2+, Co2+); Zn2+ (divalent cation required, efficiency of activation in descending order: Mg2+, Mn2+, Zn2+, Co2+)
Activators (+): NH4+ (monovalent cation required, K+ or NH4+)
Inhibitors (-): no feedback inhibition by Thr, Met or Ile
KM: 0.4 mM for L-homoserine; 1 mM for ATP
Source tissue: seedling (etiolated)
Thermal stability: homoserine and MgATP2- protect against heat inactivation
Purification: partial

Thoen, A.; Rognes, S.E.; Aarnes, H. Biosynthesis of threonine from homoserine in pea seedlings: I. Homoserine kinase (1978), Plant Sci. Lett., 13, 103-112.
Organisms: Pisum sativum
Protein: L. cv. Pillert Fenomen
Natural substrates and products: ATP + L-homoserine -> ADP + O-phospho-L-homoserine (the enzyme catalyzes a reaction common to synthesis of Thr, Ile and Met in plants)
Substrates and products: ATP + L-homoserine -> ADP + O-phospho-L-homoserine
Metals and ions: Co2+ (ineffective); K+ (absolute requirement for monovalent cation. Km: 21 mM); Mg2+ (absolute requirement for divalent cation, Mg2+ or Mn2+); Mn2+ (absolute requirement for divalent cation, Mg2+ or Mn2+); Zn2+ (ineffective)
Activators (+): NH4+ (100 mM NH4Cl results in 35% of the activation compared to 100 mM K+)
Inhibitors (-): 6-hydroxy-DL-Lys (5 mM, 92% inhibition); L-Arg (10 mM, 13% inhibition); L-Cys (10 mM, 25% inhibition); L-Ile (7.5 mM, 90% inhibition); L-Leu (10 mM, 20% inhibition); L-Lys (10 mM, 35% inhibition); L-Met (10 mM, 17% inhibition); L-Orn (10 mM, 64% inhibition); L-Ser (10 mM, 10% inhibition); L-Thr (10 mM, 18% inhibition); L-Val (16 mM, 86% inhibition); O-Phospho-DL-homoserine (10 mM, 91% inhibition); S-adenosyl-L-methionine (10 mM, 92% inhibition)
Ki: 0.9 mM for L-Val (pH 8.5); 0.9 mM for L-Ile (pH 8.5); 4.3 mM for L-Orn (pH 8.5)
KM: 2.7 mM for ATP (pH 8.5); 6.7 mM for L-homoserine (pH 8.5)
Specific activity: 0.024 µmol/min/mg
Source tissue: seedling; shoot (green)
Molecular weight: 2 peaks of MW 120000 Da and 240000 Da are detected by gel filtration
pH optimum: 8.5
pH range: 8.1-9 (the enzyme shows good activity in Tris-HCl buffer from pH 8.1 to pH 9.0)
Thermal stability: homoserine and MgATP2- do not protect against heat inactivation
Storage: -25°C, purified enzyme is stable for at least 1 month
Purification: partial

Baum, H.J.; Madison, J.T.; Thompson, J.F. Feedback inhibition of homoserine kinase from radish leaves (1983), Phytochemistry, 22, 2409-2412.
Organisms: Raphanus sativus
Natural substrates and products: ATP + L-homoserine -> ADP + O-phospho-L-homoserine (the enzyme catalyzes a reaction common to synthesis of Thr, Ile and Met in plants); ATP + L-homoserine -> ADP + O-phospho-L-homoserine (the enzyme is a potential control point in the biosyntic pathway for Thr, Ile and Met)
Substrates and products: ATP + L-homoserine -> ADP + O-phospho-L-homoserine
Metals and ions: K+ (KCl stimulates, maximum activation at 0.2 M); Mg2+ (required)
Inhibitors (-): L-Ile (no inhibition with the D-isomer); L-Thr; S-adenosyl-L-methionine
Source tissue: leaf
pH optimum: 8.3-9

Shames, S.L.; Wedler, F.C. Homoserine kinase of Escherichia coli: kinetic mechanism and inhibition by L-aspartate semialdehyde (1984), Arch. Biochem. Biophys., 235, 359-370.
Organisms: Escherichia coli
Reaction and mechanism: ATP + L-homoserine = ADP + O-phospho-L-homoserine (ordered random mechanism with ATP preferentially binding before L-homoserine)
Substrates and products: ATP + 4-hydroxynorvaline -> ADP + 4-phospho-L-norvaline (0.3% of the activity with L-homoserine); ATP + L-aspartate 4-semialdehyde -> ? (10% of the activity with L-homoserine); ATP + L-homoserine -> ADP + O-phospho-L-homoserine
Inhibitors (-): 5'-adenylylimidodiphosphate; L-alpha-aminobutyric acid; L-aspartate semialdehyde (mixed inhibition versus L-homoserine and ATP); L-homoserine (above 0.75 mM)
Ki: 0.15 mM for L-alpha-aminobutyric acid; 0.9 mM for 5'-adenylylimidodiphosphate (pH 7.4); 2 mM for L-homoserine (pH 7.6)
KM: 0.15 mM for L-homoserine (pH 7.8); 0.58 mM for L-aspartate semialdehyde (pH 7.8); 3.8 mM for 4-hydroxynorvaline (pH 7.8)
Thermal stability: 50 °C (stable up to in absence of ligands)

Finkelnburg, B.; Klemme, J.H. Homoserine kinase from phototrophic bacterium Rhodospirillum rubrum is not sensitive to feedback inhibition by L-Thr (1987), FEMS Microbiol. Lett., 48(1-2), 93-96.
Organisms: Rhodospirillum rubrum, Rhodospirillum rubrum S1
Natural substrates and products: ATP + L-homoserine -> ADP + O-phospho-L-homoserine (enzyme of L-Thr synthesis) [Rhodospirillum rubrum, Rhodospirillum rubrum S1]
Substrates and products: ATP + L-homoserine -> ADP + O-phospho-L-homoserine [Rhodospirillum rubrum, Rhodospirillum rubrum S1]
Activators (+): L-Cys (slight activation) [Rhodospirillum rubrum]
Inhibitors (-): L-aspartate (slight) [Rhodospirillum rubrum]
KM: 0.44 mM for ATP (pH 8, 28°C) [Rhodospirillum rubrum]; 3 mM for L-homoserine (pH 8, 28°C) [Rhodospirillum rubrum]
Molecular weight: 145000 Da (gel filtration) [Rhodospirillum rubrum]

Theze, J.; Kleidman, L.; Saint Girons, I. Homoserine kinase from Escherichia coli K-12: properties, inhibition by L-threonine, and regulation of biosynthesis (1974), J. Bacteriol., 118, 577-581.
Organisms: Escherichia coli
Protein: K-12
Substrates and products: ATP + L-homoserine -> ADP + O-phospho-L-homoserine
Metals and ions: K+ (activates); Mg2+ (absolute requirement, optimal activity between 10 mM and 20 mM)
Activators (+): NH4+ (30% of the activity obtained with 0.5 M K+)
Inhibitors (-): alpha-amino-beta-hydroxy valeric acid; L-2-aminobutyric acid (40 mM, 50% inhibition); L-Thr
Ki: 1 mM for L-Thr (pH 7.8, 27°C)
KM: 0.3 mM for ATP (pH 7.8, 27°C); 0.3 mM for L-homoserine (pH 7.8, 27°C)
Molecular weight: 60000 Da (gel filtration)
pH optimum: 7.8
Thermal stability: 57 °C (half-life is 10 min in absence of L-Thr ot L-homoserine)

Miyajima, R.; Shiio, I. Regulation of aspartate family amino acid biosynthesis in Brevibacterium flavum. V. Properties of homoserine kinase (1972), J. Biochem., 71, 219-226.
Organisms: [Brevibacterium] flavum
Reaction and mechanism: ATP + L-homoserine = ADP + O-phospho-L-homoserine (rapid equilibrium random bi bi mechanism)
Substrates and products: ATP + L-homoserine -> ADP + O-phospho-L-homoserine
Metals and ions: K+ (200 mM, enhances activity about twice); Mg2+ (stimulates); Mn2+ (can replace Mg2+ in stimulation)
Activators (+): NH4+ (not essential, but stimulates)
Inhibitors (-): L-Thr (8.1 mM, 50% inhibition); phosphohomoserine (inhibits phosphorylation of L-homoserine)
KM: 0.77 mM for L-homoserine (pH 7.5, 30°C); 1.2 mM for ATP (pH 7.5, 30°C)
Specific activity: 0.293 µmol/min/mg
Molecular weight: 55000 Da (gel filtration)
pH optimum: 7.4 (Tris buffer)
Purification: partial

Riesmeier, J.; Klonus, A.K.; Pohlenz, H.D. Purification to homogeneity and characterization of homoserine racemase from wheat germ (1993), Phytochemistry, 32, 581-584.
Organisms: Triticum aestivum
Natural substrates and products: ATP + L-homoserine -> ADP + O-phospho-L-homoserine (the enzyme is not involved in the regulation of methionine, threonine and isoleucine biosynthesis)
Substrates and products: ATP + L-homoserine -> ADP + O-phospho-L-homoserine
Inhibitors (-): S-adenosyl-L-methionine (10 mM, 26% inhibition)
KM: 0.24 mM for L-homoserine; 0.33 mM for ATP
Specific activity: 8.34 µmol/min/mg
Source tissue: germ
Subunits: dimer (2 * 36000, SDS-PAGE)
Molecular weight: 36000 Da (2 * 36000, SDS-PAGE); 75000 Da (gel filtration)

Ramos, C.; Delgado, M.A.; Calderon, I.L. Inhibition by different amino acids of the aspartate kinase and the homoserine kinase of the yeast Saccharomyces cerevisiae (1991), FEBS Lett., 278, 123-126.
Organisms: Saccharomyces cerevisiae
Natural substrates and products: ATP + L-homoserine -> ADP + O-phospho-L-homoserine (the enzyme plays an important role in the regulation of the threonine biosynthesis)
Substrates and products: ATP + L-homoserine -> ADP + O-phospho-L-homoserine
Inhibitors (-): L-homoserine; L-Thr (half-maximal inhibition at 10 mM)
Ki: 2 mM for L-homoserine (pH 7.5, 30°C)
KM: 0.25 mM for L-homoserine (pH 7.5, 30°C); 0.6 mM for ATP (pH 7.5, 30°C)

Mannhaupt, G.; Pohlenz, H.D.; Seefluth, A.K.; Pilz, U.; Feldmann, H. Yeast homoserine kinase. Characteristics of the corresponding gene, THR1, and the purified enzyme, and evolutionary relationships with other enzymes of threonine metabolism (1990), Eur. J. Biochem., 191, 115-122.
Organisms: Saccharomyces cerevisiae
Natural substrates and products: ATP + L-homoserine -> ADP + O-phospho-L-homoserine (enzyme of threonine biosynthesis)
Substrates and products: ATP + L-homoserine -> ADP + O-phospho-L-homoserine
Specific activity: 3.1 µmol/min/mg
Subunits: dimer (2 * 40000, SDS-PAGE)
Molecular weight: 40000 Da (2 * 40000, SDS-PAGE); 73000 Da (gel filtration)

Burr, B.; Walker, J.; Truffa-Bachi, P.; Cohen, G.N. Homoserine kinase from Escherichia coli K12 (1976), Eur. J. Biochem., 62, 519-526.
Organisms: Escherichia coli
Protein: K-12; derepressed strain
Substrates and products: ATP + L-homoserine -> ADP + O-phospho-L-homoserine
Metals and ions: Mn2+ (high requirement)
Inhibitors (-): 2-chloro-L-alanine; L-2-aminobutyrate; L-Cys; L-homocysteine; L-Ile; L-Met; L-Ser; L-Thr (competitive to the substrate L-homoserine); L-Val
Ki: 0.4 mM for L-2-aminobutyrate (pH 7.8, 37°C); 0.6 mM for L-Thr (pH 7.8, 37°C); 1 mM for L-Cys (pH 7.8, 37°C); 4 mM for L-homocysteine (pH 7.8, 37°C); 4.5 mM for L-Ile (pH 7.8, 37°C); 10 mM for L-Val (pH 7.8, 37°C); 15 mM for 2-chloro-L-alanine (pH 7.8, 37°C); 27 mM for L-Ser (pH 7.8, 37°C); 35 mM for L-Met (pH 7.8, 37°C)
KM: 0.24 mM for L-homoserine (pH 7.8, 37°C); 0.55 mM for ATP (pH 7.8, 37°C)
Subunits: dimer (2 * 29000, SDS-PAGE)
Molecular weight: 29000 Da (2 * 29000, SDS-PAGE); 60000 Da (gel filtration)

Huo, X.; Viola, R.E. Substrate specificity and identification of functional groups of homoserine kinase from Escherichia coli (1996), Biochemistry, 35, 16180-16185.
Organisms: Escherichia coli
Natural substrates and products: ATP + L-homoserine -> ADP + O-phospho-L-homoserine (enzyme in the aspartate pathway of amino acid biosynthesis)
Substrates and products: ATP + D-homoserine -> ADP + O-phospho-D-homoserine (32% of the turnover number with L-homoserine); ATP + L-2-amino-1,4-butanediol -> ADP + ? (7.9% of the turnover number with L-homoserine); ATP + L-2-amino-5-hydroxyvalerate -> ADP + L-2-amino-5-phosphovalerate (9.9% of the turnover number with L-homoserine); ATP + L-aspartate 4-semialdehyde -> ? (8.2% of the turnover number with L-homoserine); ATP + L-homoserine -> ADP + O-phospho-L-homoserine; ATP + L-homoserine ethyl ester -> ADP + O-phospho-L-homoserine ethyl ester (74% of the turnover number with L-homoserine); ATP + L-homoserine isopropyl ester -> ADP + O-phospho-L-homoserine isopropyl ester (74% of the turnover number with L-homoserine); ATP + L-homoserine isubutyl ester -> ADP + O-phospho-L-homoserine isobutyl ester (84% of the turnover number with L-homoserine); ATP + L-homoserine methyl ester -> ADP + O-phospho-L-homoserine methyl ester (80% of the turnover number with L-homoserine); ATP + L-homoserine n-butyl ester -> ADP + O-phospho-L-homoserine n-butyl ester (160% of the turnover number with L-homoserine); ATP + L-homoserine n-propyl ester -> ADP + O-phospho-L-homoserine n-propyl ester (76% of the turnover number with L-homoserine); enzyme has inherent ATPase activity
Inhibitors (-): (4R)-4-hydroxypentan-2-one; (p-hydroxyphenyl)-glyoxal; 2-amino-3-(phosphonoethyl)thiopropionate; 2-Amino-5-phosphonovalerate; 2-amino-5-phosphovalerate; L-2-amino-5-hydroxyvalerate (substrate inhibition); L-Cys; L-Glutamic acid; L-homoserine; L-homoserine alpha-methyl ester (substrate inhibition); L-homoserine ethyl ester (unlike the wild-type enzyme the mutant enzyme H202L is inhibited); L-homoserine isopropyl ester (unlike the wild-type enzyme the mutant enzyme H202L is inhibited); L-homoserine n-propyl ester (unlike the wild-type enzyme the mutant enzyme H202L is inhibited); L-norvaline; L-Thr (substrate inhibition); O-phospho-L-serine
Ki: 0.2-0.5 mM for L-norvaline (wild-type enzyme); 0.2-0.5 mM for L-Glutamic acid (wild-type enzyme); 0.2-0.5 mM for (4R)-4-hydroxypentan-2-one (wild-type enzyme); 0.3 mM for L-Thr (wild-type enzyme); 0.3 mM for 2-amino-3-(phosphonoethyl)thiopropionate (wild-type enzyme); 0.46 mM for L-Cys (wild-type enzyme); 2.7 mM for O-phospho-L-serine; 10.4 mM for 2-amino-5-phosphovalerate
KM: 0.11 mM for ATP (mutant enzyme H202L); 0.11 mM for L-homoserine (mutant enzyme H202L); 0.13 mM for ATP (wild-type enzyme); 0.13 mM for ATP (mutant enzyme R234H); 0.13 mM for L-homoserine (mutant enzyme R234H); 0.14 mM for L-homoserine (wild-type enzyme); 0.15 mM for ATP (mutant enzyme H205Q); 0.21 mM for ATP (mutant enzyme R234L); 0.28 mM for L-aspartate beta-semialdehyde (wild-type enzyme); 0.49 mM for ATP (mutant enzyme H139L); 0.88 mM for ATP (mutant enzyme R234C); 1.1 mM for L-2-amino-5-hydroxyvalerate (wild-type enzyme); 1.2 mM for L-homoserine isopropyl ester (wild-type enzyme); 1.9 mM for L-homoserine ethyl ester (wild-type enzyme); 2.5 mM for L-homoserine (mutant enzyme H139L); 3.5 mM for L-homoserine n-propyl ester (wild-type enzyme); 3.7 mM for L-homoserine (mutant enzyme H205Q); 4.9 mM for L-homoserine methyl ester (wild-type enzyme); 5.8 mM for L-homoserine n-butyl ester (wild-type enzyme); 6.2 mM for L-homoserine (mutant enzyme R234H); 6.9 mM for L-homoserine (wild-type enzyme); 6.9 mM for L-homoserine isobutyl ester (wild-type enzyme); 8.5 mM for L-homoserine (mutant enzyme R234C); 11.6 mM for L-2-amino-1,4-butanediol (wild-type enzyme); 31.8 mM for D-homoserine (wild-type enzyme); 40.1 mM for L-homoserine (mutant enzyme R234L); 58.2 mM for L-homoserine (mutant enzyme H202L)
kcat: 0.007 s-1 for L-homoserine butyl ester (mutant R234L); 0.0111 s-1 for L-homoserine propyl ester (mutant R234L); 0.018 s-1 for L-homoserine methyl ester (mutant R234L); 0.021 s-1 for L-homoserine ethyl ester (mutant R234L); 0.2 s-1 for L-homoserine (mutant R234L); 2 s-1 for L-2-amino-1,4-butanediol (wild-type enzyme); 2.1 s-1 for L-aspartate beta-semialdehyde (wild-type enzyme); 2.5 s-1 for L-2-amino-5-hydroxyvalerate (wild-type enzyme); 2.5 s-1 for L-homoserine butyl ester (mutant H202L); 2.7 s-1 for L-homoserine propyl ester (mutant H202L); 3.3 s-1 for D-homoserine (wild-type enzyme); 4.1 s-1 for L-homoserine ethyl ester (mutant H202L); 5.4 s-1 for L-homoserine methyl ester (mutant H202L); 9.1 s-1 for L-homoserine (mutant H202L); 13.6 s-1 for L-homoserine ethyl ester (wild-type enzyme); 13.6 s-1 for L-homoserine isopropyl ester (wild-type enzyme); 14 s-1 for L-homoserine n-propyl ester (wild-type enzyme); 14.7 s-1 for L-homoserine methyl ester (wild-type enzyme); 16.4 s-1 for L-homoserine isobutyl ester (wild-type enzyme); 18.3 s-1 for L-homoserine (wild-type enzyme); 29.1 s-1 for L-homoserine n-butyl ester (wild-type enzyme)
Variants: H139L (mutant enzyme with diminished kinase activity and ATPase activity 150fold greater than that of the wild-type enzyme); H202L (Km-value for L-homoserine and ATP remain unchanged, the Ki-value for substrate inhibition by L-homoserine increases about 8fold, the turnover-number decreases by 50%,unlike the wild-type enzyme the L-homoserine ethyl, isopropyl, and n-propyl esters show substrate inhibition); H205Q (Km-value for ATP remains unchanged, ATPase activity is within a factor 2 of the wild-type enzyme, the kinase activity is less than 0.03% that of the wild-type enzyme); R234C (no observable homoserine kinase activity, the ATPase activity is nearly 20 times that of the wild-type enzyme at pH 8.0. 7fold increase in Km-value for ATP. Mutant enzyme is sensitive to heat treatment and begins to precipitate at 55°C); R234H (mutant enzyme has a diminished kinase activity, 0.4% of that of the wild-type enzyme, and an enhanced ATPase activity, Km-values for both substrates are unchanged); R234L (Km-value for L-homoserine increases nearly 300fold, the turnover-number decreases by 90fold compared to the wild-type enzyme. Less than a 2fold change in Km for ATP, the inherent ATPase activity increases by 3fold. The mutant enzyme has turnover-numbers for homoserine esters that are only 10% that of homoserine, but has higher affinity for the esters than for L-homoserine itself. L-Cys, a strong inhibitor of the wild-type enzyme, is 50fold less effective as inhibitor of the mutant enzyme. L-Thr no longer inhibits the mutant enzyme. Unlike the wild-type enzyme, addition of 10 mM L-homoserine to the mutant enzyme has no protective effect on the number of arginyl residues titrated with (p-hydroxyphenyl)glyoxal)
pH optimum: 8 (wild-type enzyme)

Lee, M.; Leustek, T. Identification of the gene encoding homoserine kinase from Arabidopsis thaliana and characterization of the recombinant enzyme derived from the gene (1999), Arch. Biochem. Biophys., 372, 135-142.
Organisms: Arabidopsis thaliana
Protein: HSK (Q8L7R2)
Natural substrates and products: ATP + L-homoserine -> ADP + O-phospho-L-homoserine (formation of O-phospho-L-homoserine, a branch point intermediate in the pathways for Met and Thr in plants)
Substrates and products: ATP + L-homoserine -> ADP + O-phospho-L-homoserine
Metals and ions: K+ (requires 40 mM K+); Mn2+ (requires 3 mM)
KM: 0.32 mM for ATP; 0.4 mM for L-homoserine
Specific activity: 3.09 µmol/min/mg (L-homoserine-dependent ADP synthesis assay at pH 8.5 and 37°C)
pH optimum: 8
Temperature optimum: 47 °C
Stability: enzyme stored with 3 mM ATP loses 50% of its activity after two freezing cycles. In presence of 50% v/v glycerol the enzyme loses 50% of its activity after 10 cycles. In the basic storage buffer, the enzyme loses 80% of its activity after a single freeze-thaw cycle
Cloning: expression of a His-tagged construct in Escherichia coli

Huo, X.; Viola, R.E. Functional group characterization of homoserine kinase from Escherichia coli (1996), Arch. Biochem. Biophys., 330, 373-379.
Organisms: Escherichia coli
Natural substrates and products: ATP + L-homoserine -> ADP + O-phospho-L-homoserine (key enzyme in the aspartate pathway of amino acid biosynthesis in E. coli)
Substrates and products: ATP + L-homoserine -> ADP + O-phospho-L-homoserine
Inhibitors (-): diethyl dicarbonate; L-homoserine (substrate inhibition); pyridoxal 5'-phosphate
Ki: 0.1 mM for L-homoserine (in 20% DMSO); 3 mM for L-homoserine (aqueous sulution, pH 8)
pH optimum: 6-8.5
Cloning: the combination of pTZ19u(ThrB) and the BL21(DE3) cell line is the best expression system with nearly 160 mg of enzyme produced in 4 liters of growth medium

Zhou, T.; Daugherty, M.; Grishin, N.V.; Osterman, A.L.; Zhang, H. Structure and mechanism of homoserine kinase: prototype for the GHMP kinase superfamily (2000), Structure Fold. Des., 8, 1247-1257.
Organisms: Methanocaldococcus jannaschii
Substrates and products: ATP + L-homoserine -> ADP + O-phospho-L-homoserine
Crystal structure: crystal structure of the enzyme with ADP reveals a novel nucleotide binding fold. The N-terminal domain contains an unusual left-handed beta,alpha,beta unit, while the C-terminal domain has a central alpha-beta plait fold with an insertion of four helices; crystals are grown by the hanging drop vapor diffusion method

Krishna, S.S.; Zhou, T.; Daugherty, M.; Osterman, A.; Zhang, H. Structural basis for the catalysis and substrate specificity of homoserine kinase (2001), Biochemistry, 40, 10810-10818.
Organisms: Methanocaldococcus jannaschii
Protein: thrB (Q58504)
Reaction and mechanism: ATP + L-homoserine = ADP + O-phospho-L-homoserine (the catalytic mechanism of the enzyme does not involve a catalytic base for activating the phosphoryl acceptor hydroxyl but instead is mediated via a transition state stabilization mechanism)
Natural substrates and products: ATP + L-homoserine -> ADP + O-phospho-L-homoserine (fourth enzyme in the aspartate pathway of amino acid biosynthesis)
Substrates and products: ATP + L-homoserine -> ADP + O-phospho-L-homoserine
Crystal structure: crystals are grown by the hanging drop vapor diffusion method; the enzyme ternary complexes with its amino acid substrate and ATP analogues determined by X-ray crystallography

Patte, J.C.; Clepet, C.; Bally, M.; Borne, F.; Mejean, V.; Foglino, M. ThrH, a homoserine kinase isozyme with in vivo phosphoserine phosphatase activity in Pseudomonas aeruginosa (1999), Microbiology, 145, 845-853.
Organisms: Pseudomonas aeruginosa
Natural substrates and products: ATP + L-homoserine -> ADP + O-phospho-L-homoserine (enzyme catalyzes an obligatory step of threonine biosynthesis)
Substrates and products: ATP + L-homoserine -> ADP + O-phospho-L-homoserine
Cloning: gene thrH is expressed in Escherichia coli

Bareich, D.; Koteva, K.; Nazi, I.; Wright, G.D. Small molecule functional discrimination of the kinases required for the microbial synthesis of threonine and isoleucine (2004), Bioorg. Med. Chem., 12, 807-815.
Organisms: Schizosaccharomyces pombe
Natural substrates and products: ATP + L-homoserine -> ADP + O-phospho-L-homoserine (involved in the biosynthesis of threonine and isoleucine)
Substrates and products: ATP + L-homoserine -> ADP + O-phospho-L-homoserine
KM: 0.27 mM for ATP (pH 7.5, 30°C); 0.52 mM for L-homoserine (pH 7.5, 30°C)
kcat: 40.2 s-1 for L-homoserine (pH 7.5, 30°C); 40.8 s-1 for ATP (pH 7.5, 30°C)
Storage: -80°C, 20 mM HEPES, pH 8.0, 10% glycerol, storage of purified enzyme
Cloning: expressed as His-tag fusion protein in Escherichia coli BL21(DE3)
Purification: recombinant enzyme using His-tag
Application: medicine (potential target for antibiotics due to the fact, that the pathway is not found in mammals)

Fernandez, M.; Cuadrado, Y.; Aparicio, J.F.; Martin, J.F. Role of homoserine and threonine pathway intermediates as precursors for the biosynthesis of aminoethoxyvinylglycine in Streptomyces sp. NRRL 5331 (2004), Microbiology, 150, 1467-1474.
Organisms: Streptomyces sp., Streptomyces sp. NRRL 5331
Natural substrates and products: ATP + L-homoserine -> ADP + O-phospho-L-homoserine (involved in the biosynthesis of threonine) [Streptomyces sp., Streptomyces sp. NRRL 5331]
Substrates and products: ATP + L-homoserine -> ADP + O-phospho-L-homoserine [Streptomyces sp., Streptomyces sp. NRRL 5331]
Cloning: expressed in Escherichia coli [Streptomyces sp.]
Purification: partial purification from host strain [Streptomyces sp.]

Lee, M.; Martin, M.N.; Hudson, A.O.; Lee, J.; Muhitch, M.J.; Leustek, T. Methionine and threonine synthesis are limited by homoserine availability and not the activity of homoserine kinase in Arabidopsis thaliana (2005), Plant J., 41, 685-696.
Organisms: Arabidopsis thaliana
Protein: HSK (Q8L7R2)
Natural substrates and products: ATP + L-homoserine -> ADP + O-phospho-L-homoserine (involved in the biosynthesis of threonine, isoleucine, and methionine, substrate availability rather than enzyme level rate limiting for the reaction)
Substrates and products: ATP + L-homoserine -> ADP + O-phospho-L-homoserine
Metals and ions: K+ (required); Mg2+ (required)
Localisation: chloroplast (soluble in stromal fraction); plastid
Source tissue: leaf
Cloning: overexpressed in Arabidopsis thaliana

Paik, S.; Senty, L.; Das, S.; Noe, J.C.; Munro, C.L.; Kitten, T. Identification of virulence determinants for endocarditis in Streptococcus sanguinis by signature-tagged mutagenesis (2005), Infect. Immun., 73, 6064-6074.
Organisms: Streptococcus sanguinis, Streptococcus sanguinis SK36
Substrates and products: ATP + L-homoserine -> ADP + O-phospho-L-homoserine [Streptococcus sanguinis, Streptococcus sanguinis SK36]

Rinder, J.; Casazza, A.P.; Hoefgen, R.; Hesse, H. Regulation of aspartate-derived amino acid homeostasis in potato plants (Solanum tuberosum L.) by expression of E. coli homoserine kinase (2008), Amino Acids, 34, 213-222.
Organisms: Escherichia coli
Variants: expression in Solanum tuberosum plant with targeting to chloroplast and cytosol. Both approaches result in up to 11fold increase in total enzyme activity. Transgenic plants exhibit reduced homoserine levels while methionine and threonine do not accumulate significantly. Plants with elevated levels of cytosolic enzyme exhibit a reduction in transcript levels of the endogenous homoserine kinase, as well as of threonine synthase, cystathionine beta-lyase, and methionine synthase. In all plants, cystathionine gamma-synthase expression remains unchanged, while S-adenosylmethionine synthetase expression increases. Excess of plastidial localized homoserine kinase does not influence the de novo synthesis of methionine and threonine
Cloning: expression in potato
Application: agriculture (expression of Escherichia coli homoserine kinase in Solanum tuberosum plants with targeting to chloroplast and cytosol. Both approaches result in up to 11fold increase in total enzyme activity. Transgenic plants exhibit reduced homoserine levels while methionine and threonine do not accumulate significantly. Plants with elevated levels of cytosolic enzyme exhibit a reduction in transcript levels of the endogenous homoserine kinase, as well as of threonine synthase, cystathionine beta-lyase, and methionine synthase. In all plants, cystathionine gamma-synthase expression remains unchanged, while S-adenosylmethionine synthetase expression increases. Excess of plastidial localized homoserine kinase does not influence the de novo synthesis of methionine and threonine)
Names used: ThrB

Kingsbury, J.M.; McCusker, J.H. Threonine biosynthetic genes are essential in Cryptococcus neoformans (2008), Microbiology, 154, 2767-2775.
Organisms: Cryptococcus neoformans
Protein: gene is essential for growth
Variants: gene is essential for growth in rich media, when ammonium is the nitrogen source, or when threonine is supplied as an amino acid instead of a dipeptide. the severity of the growth defect associated with THR1 repression increases with increasing incubation temperature
Names used: Thr1

Stockbridge, R.B.; Wolfenden, R. The intrinsic reactivity of ATP and the catalytic proficiencies of kinases acting on glucose, N-acetylgalactosamine, and homoserine: a thermodynamic analysis (2009), J. Biol. Chem., 284, 22747-22757.
Organisms: Methanocaldococcus jannaschii
Substrates and products: ATP + L-homoserine -> ADP + O-phospho-L-homoserine; L-homoserine + ATP -> O-phospho-L-homoserine + ADP
KM: 0.087 mM for L-homoserine (method: isothermal titration calometry); 0.11 mM for ATP (method: isothermal titration calometry)
kcat: 0.75 s-1 for L-homoserine (method: isothermal titration calometry)
Names used: homoserine kinase

van Damme, M.; Zeilmaker, T.; Elberse, J.; Andel, A.; de Sain-van der Velden, M.; van den Ackerveken, G. Downy mildew resistance in Arabidopsis by mutation of homoserine kinase (2009), Plant Cell, 21, 2179-2189.
Organisms: Arabidopsis thaliana
Protein: HSK (Q8L7R2)
Function: metabolism (downy mildew resistance is mediated by mutation of homoserine kinase: homoserine accumulation in the chloroplast triggers a novel form of downy mildew resistance)
Variants: six independent mutants of homoserine kinase (E46K, G118R, G180D, G202R, M241I, and A267V) are analyzed: 0-10% of wild-type activity
Cloning: His-tag, expressed in Escherichia coli
Names used: homoserine kinase

De Pascale, G.; Griffiths, E.; Shakya, T.; Nazi, I.; Wright, G. Identification and characterization of new inhibitors of fungal homoserine kinase (2011), ChemBioChem, 12, 1179-1182.
Organisms: Schizosaccharomyces pombe
Substrates and products: ATP + L-homoserine -> ADP + O-phospho-L-homoserine
Inhibitors (-): (2Z)-2-cyano-N-(2,5-dibromophenyl)-3-hydroxybut-2-enamide; 1-(naphthalen-2-yl)prop-2-en-1-one; 2-(2-methylpropyl)-6,7,8,9-tetrahydro-4H,5H-cyclohepta[4,5]thieno[2,3-d][1,3]oxazin-4-one; 2-(3,4-dihydroxyphenyl)-3,6,7-trihydroxy-2,3-dihydro-4H-chromen-4-one; 3-methyl-1-phenyl-6-(trifluoromethyl)-1H-pyrazolo[3,4-b]pyridin-4-ol; 4-hydroxy-3-[(4-hydroxy-2-oxo-3,8a-dihydro-2H-chromen-3-yl)methyl]-2H-chromen-2-one
Ki: 0.00046 mM for 4-hydroxy-3-[(4-hydroxy-2-oxo-3,8a-dihydro-2H-chromen-3-yl)methyl]-2H-chromen-2-one (in 50 mM HEPES, pH 7.5, 40 mM KCl, 10 mM MgCl2, at 37°C); 0.0086 mM for 3-methyl-1-phenyl-6-(trifluoromethyl)-1H-pyrazolo[3,4-b]pyridin-4-ol (in 50 mM HEPES, pH 7.5, 40 mM KCl, 10 mM MgCl2, at 37°C); 0.012 mM for (2Z)-2-cyano-N-(2,5-dibromophenyl)-3-hydroxybut-2-enamide (in 50 mM HEPES, pH 7.5, 40 mM KCl, 10 mM MgCl2, at 37°C); 0.0271 mM for 2-(3,4-dihydroxyphenyl)-3,6,7-trihydroxy-2,3-dihydro-4H-chromen-4-one (in 50 mM HEPES, pH 7.5, 40 mM KCl, 10 mM MgCl2, at 37°C); 0.032 mM for 1-(naphthalen-2-yl)prop-2-en-1-one (in 50 mM HEPES, pH 7.5, 40 mM KCl, 10 mM MgCl2, at 37°C); 0.0358 mM for 2-(2-methylpropyl)-6,7,8,9-tetrahydro-4H,5H-cyclohepta[4,5]thieno[2,3-d][1,3]oxazin-4-one (in 50 mM HEPES, pH 7.5, 40 mM KCl, 10 mM MgCl2, at 37°C)
KM: 0.0676 mM for ATP (in 50 mM HEPES, pH 7.5, 40 mM KCl, 10 mM MgCl2, at 37°C); 0.463 mM for L-homoserine (in 50 mM HEPES, pH 7.5, 40 mM KCl, 10 mM MgCl2, at 37°C)
kcat: 11.2 s-1 for L-homoserine (in 50 mM HEPES, pH 7.5, 40 mM KCl, 10 mM MgCl2, at 37°C); 14.2 s-1 for ATP (in 50 mM HEPES, pH 7.5, 40 mM KCl, 10 mM MgCl2, at 37°C)
kcat/KM: 24.1 mM-1 s-1 for L-homoserine (in 50 mM HEPES, pH 7.5, 40 mM KCl, 10 mM MgCl2, at 37°C); 210 mM-1 s-1 for ATP (in 50 mM HEPES, pH 7.5, 40 mM KCl, 10 mM MgCl2, at 37°C)
Cloning: expressed in Escherichia coli BL21(DE3) cells
Purification: Ni-NTA column chromatography, gel filtration
Names used: Thr1

Kingsbury, J.M.; McCusker, J.H. Homoserine toxicity in Saccharomyces cerevisiae and Candida albicans homoserine kinase (thr1Delta) mutants (2010), Eukaryot. Cell, 9, 717-728.
Organisms: Candida albicans, Saccharomyces cerevisiae, Saccharomyces cerevisiae YJM145
Substrates and products: ATP + L-homoserine -> ADP + O-phospho-L-homoserine [Saccharomyces cerevisiae, Candida albicans, Saccharomyces cerevisiae YJM145]
Function: malfunction (deletion mutants show homoserine-mediated lethality) [Saccharomyces cerevisiae, Candida albicans]
Names used: Thr1 [Saccharomyces cerevisiae, Candida albicans]; Thr1p [Saccharomyces cerevisiae, Candida albicans]

Kingsbury, J.M.; McCusker, J.H. Fungal homoserine kinase (thr1Delta) mutants are attenuated in virulence and die rapidly upon threonine starvation and serum incubation (2010), Eukaryot. Cell, 9, 729-737.
Organisms: Candida albicans, Saccharomyces cerevisiae
Substrates and products: ATP + L-homoserine -> ADP + O-phospho-L-homoserine [Saccharomyces cerevisiae, Candida albicans]
Function: malfunction (homoserine kinase deletion mutants are attenuated in virulence and die rapidly upon threonine starvation and serum incubation) [Candida albicans]; malfunction (homoserine kinase deletion mutants are extremely serum sensitive and hypersensitive to DNA-damaging agents) [Saccharomyces cerevisiae]
Names used: Thr1p [Saccharomyces cerevisiae, Candida albicans]